Lychnose
KEGG compound C08242
Also called: 1F-alpha-D-Galactosylraffinose

Properties
Formula: C24H42O21
Exact mass: 666.2219
Mol weight: 666.58

Reactions
2 Raffinose <=> Lychnose + Sucrose (R00039, EC 2.4.1.166)

Comment
Same as: G01504

Cross-references
CAS: 512-65-2
PubChem: 10441
ChEBI: 27603
KNApSAcK: C00001139
J-GLOBAL: J2.395.351J
